IL1R2: pathway-derived functional interactions
Reactome functional interaction network. Organism: Homo sapiens.

- IL1R2 is acted on by [activation] CASP1.
- IL1R2 is acted on by [expression control] NFKB1.
- IL1R2 is functionally linked, without direction, to [same complex, shared input] IL1A, IL1B, IL1RN.